Hepatitis C Virus (HCV)-induced oncogenic signaling
Oncogenic Signaling Induced by HCV Infection. Alessia Virzì, et al. Viruses. 2018 Oct;10(10):538. PMC6212953, F1

Hepatitis C Virus (HCV)-induced oncogenic signaling. HCV infection creates a procarcinogenic effect through the simultaneous dysregulation of cell survival, proliferation, inflammatory, angiogenic, and differentiation signaling pathways. The tight control of target genes involved in transcriptional regulation and cell cycle progression is altered by HCV via different strategies. Forcing p53 in the cytoplasm, NS5A prevents the gene expression of cyclin-dependent kinase inhibitor p21 (not shown). This cytoplasmic-retention strategy is also shared by NS5B, which traps pRb in the cytoplasm. Consequently, E2F is free to act as transcriptional activator for cell proliferation target genes. Core protein, which is preferentially localized in the cytoplasm, translocates to the nucleus, where it interferes with transforming growth factor-beta (TGF-β) signaling via Smad3 interaction. Epidermal growth factor receptor (EGFR) and mitogen-activated protein kinase (MAPK) signaling are not only required for HCV entry but also represent oncogenic targets for HCV-encoded proteins. Both NS5A and core protein induce the activation of signal transducer and activator of transcription 3 (STAT3) by indirect (inhibiting the suppressor of cytokine signaling 3, SOCS3) and direct mechanisms, respectively. Following its translocation to the nucleus, STAT3 strongly promotes a proinflammatory environment in cooperation with nuclear factor kappa-light-chain-enhancer of activated B cells (NF-κB) signaling. Furthermore, STAT3 and NF-κB, together with PI3K, induce hypoxia-inducible factor 1-alpha (HIF-1α) stabilization, which mediates the transcription of several proangiogenic factors (e.g., vascular endothelial growth factor, VEGF). HCV impairs cell differentiation programs by manipulating Wnt and Notch signaling pathways. NS5A induces a sustained Wnt signaling activation through the PI3K/Akt axis. This leads to the inactivation of a downstream degradation complex and the consequent accumulation of β-catenin in the nucleus, where it activates the expression of cell proliferation-related genes. NS3 stimulates downstream components of Notch pathway by the recruitment of CREB-binding protein (CBP)/p300 complex on Snf2-related CBP activator (SRCAP), repressing cell differentiation programs. TGFR-1: TGF-β receptor 1; FZD: Wnt receptor (Frizzled).

Text mining of the figure suggests these Homo sapiens genes: EGFR, SOCS3, STAT3, SMAD4, SMAD2, SMAD3, APC, SRCAP
